Type: complex
Organism: Homo sapiens

Curated causal relations that act on it:
1. PCNA (DNA sliding clamp PCNA) up-regulates the activity of [this complex] by binding.
  Evidence (PMID 21245041; Homo sapiens): PCNA binding promotes RNase HII activity in a hinge-dependent manner. It enhances both cleavage of ribonucleotides misincorporated in DNA duplexes, and the comprehensive hydrolysis of RNA primers formed during Okazaki fragment maturation.
2. RNASEH2A (Ribonuclease H2 subunit A) is a component of [this complex].
  Evidence (PMID 21177858; Homo sapiens): The eukaryotic RNase H2 heterotrimeric complex recognizes RNA/DNA hybrids and (5')RNA-DNA(3')/DNA junction hybrids as substrates with similar efficiency, whereas bacterial RNases H2 are highly specialized in the recognition of the (5')RNA-DNA(3') junction and very poorly cleave RNA/DNA hybrids in the presence of Mg(2+) ions.
3. RNASEH2B (Ribonuclease H2 subunit B) is a component of [this complex].
  Evidence (PMID 21177858; Homo sapiens): The eukaryotic RNase H2 heterotrimeric complex recognizes RNA/DNA hybrids and (5')RNA-DNA(3')/DNA junction hybrids as substrates with similar efficiency, whereas bacterial RNases H2 are highly specialized in the recognition of the (5')RNA-DNA(3') junction and very poorly cleave RNA/DNA hybrids in the presence of Mg(2+) ions.
4. RNASEH2C (Ribonuclease H2 subunit C) is a component of [this complex].
  Evidence (PMID 21177858; Homo sapiens): The eukaryotic RNase H2 heterotrimeric complex recognizes RNA/DNA hybrids and (5')RNA-DNA(3')/DNA junction hybrids as substrates with similar efficiency, whereas bacterial RNases H2 are highly specialized in the recognition of the (5')RNA-DNA(3') junction and very poorly cleave RNA/DNA hybrids in the presence of Mg(2+) ions.

Regulated entity: RNase H2 complex
Identifier: SIGNOR-C601
Members: RNASEH2C, RNASEH2B, RNASEH2A